Automatic matches of the figure's words to Homo sapiens gene names (unchecked): NAMPT, SOD2, SIRT3, TRPM2
Automatic matches of the figure's words to Mus musculus gene names (unchecked): lt, Nampt, Sod2, Sirt3, Trpm2

Caption: Nicotinamide phosphoribosyltransferase (Nampt), a stress and nutrient-responsive gene, protects against genotoxic cell death via SIRT3 upregulation. Gene knockout (KO) of Ang II promotes longevity in mice either directly or indirectly through Nampt or SIRT3 upregulation. SIRT3 deacetylates Ku70, augmenting Ku70-Bax interaction, thus attenuating apoptosis and promoting cell survival in cardiomyocytes. In the heart, SIRT3 also prevents cardiac hypertrophy by attenuating reactive oxygen species (ROS), deacetylating cyclophilin-D, and activating the anti-hypertrophic LKB1-AMP kinase signaling pathway. Calorie restriction (CR) prevents aging and age-related diseases by augmenting SIRT3 levels and functions in the cell, at least in part, by deacetylating and activating superoxide dismutase 2 (SOD2), thus protecting the cell from ROS-induced cell death. In addition, ionizing radiation (IR) in normal cells may enhance SIRT3-deacetylated-MnSOD activation, therefore, again protecting the cell from ROS-induced cell death. Although it is still controversial, in neurons SIRT3 seems to protect cells from excitotoxic injury such as N-methyl-D-aspartate (NMDA)-induced neuronal death. SIRT3 deaceylates p53, attenuating p53-BAG2 complex stability (BAG2; BCL2-associated athanogene 2), thus decreasing apoptosis. Lymph node–positive breast cancer is associated with increased levels of SIRT3. SIRT3 is also overexpressed in oral cancer and in anoikis-resistant oral squamous cell carcinoma (OSCC) cells, thus promoting OSCC cell survival and preventing anoikis-mediated cell death. (Lt) The role of SIRT3 in apoptosis, cell death, and tumor suppression. In colorectal carcinoma, Bcl-2 knockdown (KD) was associated with SIRT3 upregulation and apoptosis by deacetylating AceCS2 and switching on the JNK2 signaling pathway. In neurons, low potassium (LK)-induced apoptosis is mediated by SIRT3. In leukemia, the treatment with Kaempferol, a flavonoid that auto-oxidizes and generates ROS, induces apoptosis by SIRT3 and Bax upregulation, thus switching on caspase-3 cascades and apoptosis. SIRT3 is downregulated in human breast cancer cells compared to normal controls, and SIRT3−/− mice developed mammary tumors over a 24-month period. In human colon carcinoma and osteosarcoma cells, SIRT3 also works as a tumor suppressor by suppressing ROS and HIF1-α. In HEK-293 cells, the transient receptor potential melastatin-related channel 2 (TRPM2), a nonselective cation channel induces cell death in response to oxidative stress via SIRT3. Unlike non-transformed cells, in some cancer cells, SIRT3 deacetylates cyclophilin-D, inducing the dissociation of hexokinase II/VDAC complex in the mitochondria, thus activating apoptosis.
Paper: SIRT3 and Cancer: Tumor Promoter or Suppressor?. Turki Y. Alhazzazi, et al. Biochim Biophys Acta. ;1816(1):80-88. PMC3129516, F2
Pathway figure: SIRT3 and Cancer: Tumor Promoter or Suppressor?
